Organism: Mus musculus

Ligands in cell-cell communication lists:
Nppa (Natriuretic peptides A): listed by NicheNet v1; predicted

Receptor: Corin
Protein name: Atrial natriuretic peptide-converting enzyme